Organism: Escherichia coli K-12

Components:
- tetra-mu3-sulfido-tetrairon (CHEBI:49883), 1 copy
- leuC (3-isopropylmalate dehydratase large subunit, UniProt P0A6A6), 1 copy
- leuD (3-isopropylmalate dehydratase small subunit, UniProt P30126)

EC: 4.2.1.33
Rhea reactions: RHEA:32287
Evidence: biological system reconstruction evidence based on inference from background scientific knowledge used in manual assertion (ECO:0005547)

Complex: 3-isopropylmalate dehydratase complex
Complex Portal accession: CPX-5159
Also called: IPMDH complex

Catalyses the stereo-specific isomerisation of 2-isopropylmalate and 3-isopropylmalate, via the formation of 2-isopropylmaleate, the second step in the biosynthesis of leucine.

Gene Ontology: 3-isopropylmalate dehydratase activity (GO:0003861); leucine biosynthetic process (GO:0009098); 3-isopropylmalate dehydratase complex (GO:0009316)